Hypertension
Key event 952, AOP-Wiki

Level of organisation: Individual
Component: process hypertension (MP:0000231), action increased
Upstream events: KE8 : Increase, Vascular Resistance
Taxa (evidence): Homo sapiens (high), Mus musculus (high), Rattus norvegicus (high)
Life stages: All life stages (high)
Sex: Unspecific (high)

Part of:
- Peptide Oxidation Leading to Hypertension (AOP 149, as adverse outcome)
- Na+ /K+ -ATPase inhibition leading to hypertension (AOP 516, as adverse outcome)

How it works:
Hypertension is an important cardiovascular risk factor and considered one of the leading causes of cardiovascular morbidity and mortality (Kizhakekuttu and Widlansky, 2010). It is defined as a chronic elevation in blood pressure and is characterized by elevated systemic vascular resistance due to dysregulated vasomotor function and structural remodeling (Lee and Griendling, 2008). Although many genetic and environmental factors contribute to the development to hypertension, oxidative stress appears to be the main pathway involved in its pathogenesis. Excessive reactive oxygen species (ROS) contributes to endothelial nitric oxide synthase (eNOS) uncoupling, resulting in increased superoxide production but decreased nitric oxide (NO), a critical regulator of vascular homeostasis (Silva et al., 2012). Depletion of NO leads to impaired endothelium-dependent vasodilation, thus promoting endothelial dysfunction, which is a hallmark of hypertension.

How it is measured or detected:
Arterial blood pressure is commonly measured using a sphygmomanometer, which provides systolic and diastolic blood pressure measurements in millimeters of mercury (mmHg).
Pathological hypertension is characterised according to current guidelines; https://www.nice.org.uk/guidance/cg127/evidence
Stage 1 hypertension : Clinic blood pressure is 140/90 mmHg or higher and subsequent ambulatory blood pressure monitoring (ABPM) daytime average or home blood pressure monitoring (HBPM) average blood pressure is 135/85 mmHg or higher.
Stage 2 hypertension : Clinic blood pressure is 160/100 mmHg or higher and subsequent ABPM daytime average or HBPM average blood pressure is 150/95 mmHg or higher.
Severe hypertension : Clinic systolic blood pressure is 180 mmHg or higher or clinic diastolic blood pressure is 110 mmHg or higher.

Taxonomic applicability:
Animal models including mouse and rat models are routinely used to study hypertension, and have been shown to reflect human physiology relating to hypertension (Leong et al., 2015).

References:
Durand, M.J., and Gutterman, D.D. (2013). Diversity in mechanisms of endothelium-dependent vasodilation in health and disease. Microcirc. N. Y. N 1994 20, 239–247.
Kizhakekuttu, T.J., and Widlansky, M.E. (2010). Natural antioxidants and hypertension: promise and challenges. Cardiovasc. Ther. 28, e20–e32.
Leong, X.-F., Ng, C.-Y., Jaarin, K., Leong, X.-F., Ng, C.-Y., and Jaarin, K. (2015). Animal Models in Cardiovascular Research: Hypertension and Atherosclerosis, Animal Models in Cardiovascular Research: Hypertension and Atherosclerosis. BioMed Res. Int. BioMed Res. Int. 2015, 2015, e528757.
Silva, B.R., Pernomian, L., and Bendhack, L.M. (2012). Contribution of oxidative stress to endothelial dysfunction in hypertension. Front. Physiol. 3, 441.